Pathway figure: Gastroprotection against Rat Ulcers by Nephthea Sterol Derivative
Paper: PMC8393318
Text mining of the figure suggests these Homo sapiens genes: BAD, CHUK, PTEN, CREB1, RPS6KB2, TSC2, MTOR
